A KEGG ortholog group

## Functional classification
* KEGG Orthology (KO) > Brite Hierarchies > Protein families: signaling and cellular processes > Prokaryotic defense system
* Prokaryotic defense system > Toxin-antitoxin system (TA system) > Type II TA system > VapC-VapB

The ortholog described above: antitoxin VapB6/11/15/18/21
KEGG ortholog K28152
Symbol: vapB6S

## Genes in model organisms
* Mycobacterium tuberculosis H37Rv: vapB6, vapB11, vapB15, vapB18, vapB21

## Cross-references
* COG: COG5450
* GO: 0097351

## References
* Ramage HR et al. Comprehensive functional analysis of Mycobacterium tuberculosis toxin-antitoxin systems: implications for pathogenesis, stress responses, and evolution. PLoS Genet 5:e1000767 (2009) doi:10.1371/journal.pgen.1000767
* Pandey DP and Gerdes K. Toxin-antitoxin loci are highly abundant in free-living but lost from host-associated prokaryotes. Nucleic Acids Res 33:966-76 (2005) doi:10.1093/nar/gki201
